Pheochromocytoma
Organism: Homo sapiens
Source: DisGeNet, disease

Members (17):
CHGA, COMT, DBH, DDC, GDNF, KIF1B, MAOA, MAOB, MAX, NF1, RET, SDHB, SDHC, SDHD, TH, TMEM127, VHL